Organism: Francisella novicida FTE
Source: RegPrecise 3
Regulator type: RNA regulatory element
Size: 1 genes in 1 operons
Method: comparative genomics reconstruction; positions are relative to the first gene's start codon

Regulated operons:
- PF04193. Element: GAAAAGACAACAGGG... at -289 (score 61.4). Genes: PF04193 (FTE_1169): Predicted thiamine transporter, Francisella-specific.

Regulon: TPP regulon
Biological process: Thiamine biosynthesis
Effector: Thiamine pyrophosphate
Regulator family: RF00059
Regulog: TPP - Francisellaceae
